Reaction catalysed:
- (S)-mandelate + (6R)-L-erythro-5,6,7,8-tetrahydrobiopterin + O2 = (S)-4-hydroxymandelate + (6R)-L-erythro-6,7-dihydrobiopterin + H2O
Rhea reactions: (S)-mandelate + (6R)-L-erythro-5,6,7,8-tetrahydrobiopterin + O2 = (S)-4-hydroxymandelate + (6R)-L-erythro-6,7-dihydrobiopterin + H2O (RHEA:21716)

This is EC 1.14.16.6, mandelate 4-monooxygenase.
Other names: L-mandelate 4-hydroxylase; mandelic acid 4-hydroxylase
Class: Oxidoreductases (EC 1.-.-.-) > Acting on paired donors, with incorporation or reduction of molecular oxygen. The oxygen incorporated need not be derived from O2 (EC 1.14.-.-) > With reduced pteridine as one donor, and incorporation of one atom of oxygen (EC 1.14.16.-)
